Class: catalytic receptor

Ligands:
1. SLR14 (agonist; human; PMID 34757384)

Target: DExD/H-box helicase 58
Family: RIG-I-like receptor family
Genes: human RIGI; mouse Rigi; rat Rig1